Reactions and enzymes of one metabolic pathway
1. 3,5,6-Trichloropyridin-2-ol + FADH2 + Oxygen <=> 3,6-Dichloropyridine-2,5-dione + Cl- + FAD + H2O
   enzyme: 3,5,6-trichloropyridin-2-ol monooxygenase (EC 1.14.14.172)
   note: natural substrates
   ids: MetaCyc RXN-20730; BRENDA BR53067
2. 3,6-Dichloropyridine-2,5-diol + FADH2 + Oxygen <=> 6-Chloro-3-hydroxypyridine-2,5-dione + Cl- + FAD + H2O
   enzyme: 3,5,6-trichloropyridin-2-ol monooxygenase (EC 1.14.14.172)
   note: natural substrates
   ids: MetaCyc RXN-20727; BRENDA BR53068
3. 6-Chloropyridine-2,3,5-triol + FADH2 + Oxygen <=> 3,6-Dihydroxypyridine-2,5-dione + Cl- + FAD + H2O
   enzyme: 3,5,6-trichloropyridin-2-ol monooxygenase (EC 1.14.14.172)
   note: natural substrates
   ids: MetaCyc RXN-20729; BRENDA BR53069
4. 3,6-dichloropyridine-2,5-diol + FAD + H+ = 3,6-dichloropyridine-2,5-dione + FADH2
   enzyme: no enzyme assigned
   note: natural substrates
   ids: MetaCyc RXN-20726
5. 6-chloropyridine-2,3,5-triol + NAD+ = 6-chloro-3-hydroxypyridine-2,5-dione + NADH + H+
   enzyme: no enzyme assigned
   note: natural substrates
   ids: MetaCyc RXN-20728
6. 3,6-dihydroxypyridine-2,5-dione + H2O = 5-amino-2,4,5-trioxopentanoate + H+
   enzyme:  (EC 3.5.99)
   note: natural substrates
   ids: MetaCyc RXN-15576
Gene names in square brackets are Swiss-Prot proteins with that EC number.

Pathway: 3,5,6-trichloro-2-pyridinol degradation (MetaCyc pathway; reactions matched in BKMS-react)